# Cation transport ATPase (P-type) (TC 3.A.3)
Organism: Homo sapiens
Source: UniProt family, family

Members (36):
- ATP10A, ATP10B, ATP10D, ATP11A, ATP11B, ATP11C, ATP12A, ATP13A1, ATP13A2, ATP13A3, ATP13A4, ATP13A5, ATP1A1, ATP1A2, ATP1A3, ATP1A4, ATP2A1, ATP2A2, ATP2A3, ATP2B1, ATP2B2, ATP2B3, ATP2B4, ATP2C1, ATP2C2, ATP4A, ATP7A, ATP7B, ATP8A1, ATP8A2, ATP8B1, ATP8B2, ATP8B3, ATP8B4, ATP9A, ATP9B